RRP1 (Homo sapiens): relations recorded in Comparative Toxicogenomics Database
Gene-to-gene relations here were derived automatically, often by joining two papers through a shared chemical. They need not mean that one gene acts on the other.

RRP1 has its state changed by OGA.
RRP1 is affected by 17beta-estradiol [PMID 31614463]; CGP 52608 [PMID 28238834]; FR900359 [PMID 37730182]; N(alpha)-methyl-L-tryptophan [PMID 31054353]; Selenium [PMID 19244175]; Vitamin E [PMID 19244175]; aflatoxin B1 [PMID 22100608]; all-trans-retinoic acid [PMID 33167477]; bisphenol A [PMID 31601247]; caffeine [PMID 35688186]; dicrotophos [PMID 28302478]; enzyme inhibitor [PMID 23301498]; hydrogen peroxide [PMID 20044591]; ivermectin [PMID 32959892]; phenobarbital [PMID 19159669]; ribonucleotide; silicon dioxide [PMID 25895662]; toluene [PMID 28245982]; trichostatin A [PMID 28542535]; valproic acid [PMID 29154799].
RRP1 is in a complex with RORA.